Man-beta1->4GlcNAc-beta1->4GlcNAc-PP-Dol (cpd12789) in ModelSEED biochemistry

formula C47H80N2O22P2, charge -2, mass 950.0

Synonyms: beta-1,4-D-Mannosylchitobiosyldiphosphodolichol; beta-D-Mannosyldiacetylchitobiosyldiphosphodolichol

KEGG C05860; BiGG macchitppdol

Formed in:
- GDP-mannose + Chitobiosyldiphosphodolichol <=> GDP + H+ + Man-beta1->4GlcNAc-beta1->4GlcNAc-PP-Dol (rxn06712, EC 2.4.1.142)
Consumed in:
- GDP-mannose + Man-beta1->4GlcNAc-beta1->4GlcNAc-PP-Dol <=> GDP + H+ + Man-alpha1->3Man-beta1->4GlcNAc-beta1->4GlcNAc-PP-Dol (rxn06834, EC 2.4.1.132)
- GDP-mannose + Man-beta1->4GlcNAc-beta1->4GlcNAc-PP-Dol <=> GDP + alpha-D-mannosyl-beta-D-mannosyl-diacylchitobiosyldiphosphodolichol (rxn09507)